Curated chemical-gene interactions, Comparative Toxicogenomics Database
Organism: Pan troglodytes

Interactions in context:
- the compound inhibits the reaction [Dihydrotestosterone binds to and results in increased activity of AR protein] (PMID 30649549)

Compound: 1,1-bis(4-hydroxyphenyl)-2,2-dichloroethylene (MeSH C000705689)
